Spg11 (MGI:MGI:2444989)
Organism: Mus musculus
Type: Gene Ontology causal activity model

Annotated activities:
- Spg11 acts causally upstream of or within motor behavior [PMID 28237315]
- Spg11 acts causally upstream of or within phagosome-lysosome fusion involved in apoptotic cell clearance [PMID 26284655]
- Spg11 acts causally upstream of or within neuron apoptotic process (occurs in brain) [PMID 28237315]
- Spg11 acts causally upstream of or within walking behavior [PMID 26284655]
- Spg11 acts causally upstream of or within skeletal muscle fiber development [PMID 28237315]
- Spg11 acts causally upstream of or within axonogenesis [GO_REF:0000008]
- Spg11 acts causally upstream of or within cholesterol efflux [PMID 28237315]
- Spg11 acts causally upstream of or within memory [PMID 28237315]
- Spg11 acts causally upstream of or within axo-dendritic transport (occurs in cerebral cortex neuron) [PMID 24794856]
- Spg11 acts causally upstream of or within regulation of synaptic plasticity [GO_REF:0000008]
- Spg11 acts causally upstream of or within corticospinal tract morphogenesis [PMID 28237315]
- Spg11 acts causally upstream of or within protein import into nucleus (input Tfeb) [PMID 31637311]
- Spg11 acts causally upstream of or within cholesterol efflux (ends in plasma membrane) [PMID 31637311]
- Spg11 acts causally upstream of or within motor neuron apoptotic process [PMID 28237315]
- Spg11 acts causally upstream of or within lysosome organization [PMID 28237315, PMID 31637311]
- Spg11 acts causally upstream of or within regulation of store-operated calcium entry [PMID 31637311]
- Spg11 acts causally upstream of or within lysosome organization (occurs in neuron) [PMID 26284655]
- Spg11 acts causally upstream of or within neuromuscular junction development [PMID 28237315]
- Spg11 acts causally upstream of or within axon extension (occurs in cerebral cortex neuron) [PMID 24794856]
Other statements:
- Spg11 (located in axon (part of cerebral cortex neuron)) [PMID 24794856]
- Spg11 (located in cytoplasm) [GO_REF:0000008]
- Spg11 (located in cytoplasmic vesicle) [GO_REF:0000008]
- Spg11 (located in dendrite (part of cerebral cortex neuron)) [PMID 24794856]
- Spg11 (located in synapse (part of cerebral cortex)) [PMID 24794856]